Cdc42ep4 (MGI:MGI:1929760)
Organism: Mus musculus
Type: Gene Ontology causal activity model

Annotated activities:
- Cdc42ep4 acts causally upstream of or within cellular response to type II interferon [direct assay: PMID 19144319]
- Cdc42ep4 acts causally upstream of or within Rho protein signal transduction [direct assay: PMID 10490598]
- Cdc42ep4 has protein binding; input Rhoq [physical interaction: PMID 10490598]
Other statements:
- Cdc42ep4 (located in cytoplasm) [direct assay: PMID 10490598]
- Cdc42ep4 (located in phagocytic vesicle) [direct assay: PMID 19144319]